T-cell surface glycoprotein CD1a (gene CD1A, UniProt P06126, HMDBP11443, locus 1q22-q23); also called CD1a antigen, T-cell surface antigen T6/Leu-6, hTa1 thymocyte antigen

Organism: Homo sapiens
Location: Cell membrane; Endosome membrane; Single-pass type I membrane protein
General function: Involved in immune response
Specific function: Antigen-presenting protein that binds self and non-self lipid and glycolipid antigens and presents them to T-cell receptors on natural killer T-cells
Domains: C1-set (PF07654), MHC_I (PF00129)

Associated metabolites:
Cer(d18:1/12:0); Cer(d18:1/18:1(9Z)); Cer(d18:1/16:0); Cer(d18:1/18:0); Cer(d18:1/20:0); Cer(d18:1/22:0); Cer(d18:1/24:1(15Z)); Cer(d18:1/26:0); Cer(d18:1/24:0); Cer(d18:1/25:0); Cer(t18:0/16:0); Cer(d18:1/23:0); Cer(d18:0/12:0); Cer(d18:0/14:0); Cer(d18:0/16:0); Cer(d18:0/18:0); Cer(d18:0/18:1(11Z)); Cer(d18:0/18:1(9Z)); Cer(d18:0/20:0); Cer(d18:0/22:0); Cer(d18:0/22:1(13Z)); Cer(d18:0/23:0); Cer(d18:0/24:0); Cer(d18:0/24:1(15Z)); Cer(d18:0/25:0); Cer(d18:0/26:0); Cer(d18:0/26:1(17Z)); Cer(d18:1/14:0); Cer(d18:1/18:1(11Z)); Cer(d18:1/22:1(13Z)); Sphingosine; Sphingosine 1-phosphate; Glucosylsphingosine; Galactosylsphingosine; Phytosphingosine; Phytosphingosine-1-P; Sphinganine; Sphinganine 1-phosphate; 3-Dehydrosphinganine; 3-O-Sulfogalactosylceramide (d18:1/24:0); Galabiosylceramide (d18:1/9Z-18:1); Galabiosylceramide (d18:1/16:0); Galabiosylceramide (d18:1/18:0); Galabiosylceramide (d18:1/20:0); Galabiosylceramide (d18:1/22:0); Galabiosylceramide (d18:1/24:1(15Z)); Galabiosylceramide (d18:1/26:1(17Z)); Galabiosylceramide (d18:1/26:0); Galabiosylceramide (d18:1/24:0); Galabiosylceramide (d18:1/25:0); LacCer(d18:1/12:0); LacCer(d18:1/24:1(15Z)); LacCer(d18:1/26:1(17Z)); LacCer(d18:1/26:0); LacCer(d18:1/25:0); Trihexosylceramide (d18:1/12:0); Trihexosylceramide (d18:1/9Z-18:1); Trihexosylceramide (d18:1/16:0); Trihexosylceramide (d18:1/18:0); Trihexosylceramide (d18:1/20:0); Trihexosylceramide (d18:1/22:0); Trihexosylceramide (d18:1/24:1(15Z)); Trihexosylceramide (d18:1/26:1(17Z)); Trihexosylceramide (d18:1/24:0); Trihexosylceramide (d18:1/25:0); Tetrahexosylceramide (d18:1/12:0); Tetrahexosylceramide (d18:1/9Z-18:1); Tetrahexosylceramide (d18:1/16:0); Tetrahexosylceramide (d18:1/18:0); Tetrahexosylceramide (d18:1/20:0); Tetrahexosylceramide (d18:1/22:0); Tetrahexosylceramide (d18:1/24:1(15Z)); Tetrahexosylceramide (d18:1/26:1(17Z)); Tetrahexosylceramide (d18:1/26:0); Tetrahexosylceramide (d18:1/24:0); Tetrahexosylceramide (d18:1/25:0); GlcCer(d18:1/12:0); GlcCer(d18:1/9Z-18:1); GlcCer(d18:1/16:0); GlcCer(d18:1/18:0); GlcCer(d18:1/20:0); GlcCer(d18:1/22:0); GlcCer(d18:1/24:1(15Z)); GlcCer(d18:1/26:1(17Z)); GlcCer(d18:1/26:0); GlcCer(d18:1/24:0); GlcCer(d18:1/25:0); LacCer(d18:1/16:0); Dihydroceramide; Galactosylceramide (d18:1/16:0); Galactosylceramide (d18:1/18:0); Galactosylceramide (d18:1/20:0); Galactosylceramide (d18:1/22:0); Galactosylceramide (d18:1/24:1(15Z)); Galactosylceramide (d18:1/26:1(17Z)); Galactosylceramide (d18:1/18:1(9Z)); LacCer(d18:1/18:0); Lactosyceramide (d18:1/18:1(9Z)); LacCer(d18:1/22:0); LacCer(d18:1/24:0); Inositol-P-ceramide; Mannosyl-diinositol-phosphorylceramide; Mannosyl-inositol-phosphorylceramide; 3-O-Sulfogalactosylceramide (d18:1/12:0); 3-O-Sulfogalactosylceramide (d18:1/14:0); 3-O-Sulfogalactosylceramide (d18:1/16:0); 3-O-Sulfogalactosylceramide (d18:1/18:0); 3-O-Sulfogalactosylceramide (d18:1/20:0); 3-O-Sulfogalactosylceramide (d18:1/22:0); 3-O-Sulfogalactosylceramide (d18:1/18:1(9Z)); 3-O-Sulfogalactosylceramide (d18:1/24:1(15Z)); 3-O-Sulfogalactosylceramide (d18:1/26:1(17Z)); Galactosylceramide (d18:1/12:0); Galactosylceramide (d18:1/14:0); SM(d18:1/18:0); SM(d18:0/16:0); SM(d18:1/16:0); SM(d16:1/24:1(15Z)); SM(d17:1/24:0); SM(d17:1/24:1(15Z)); SM(d18:1/24:0); SM(d18:1/26:0); SM(d19:1/24:1(15Z)); SM(d18:0/12:0); SM(d18:0/14:0); SM(d18:0/18:0); SM(d18:0/18:1(11Z)); SM(d18:0/18:1(9Z)); SM(d18:0/20:0); SM(d18:0/22:0); SM(d18:0/22:1(13Z)); SM(d18:0/23:0); SM(d18:0/24:0); SM(d18:0/24:1(15Z)); SM(d18:1/12:0); SM(d18:1/14:0); SM(d18:1/18:1(11Z)); SM(d18:1/18:1(9Z)); SM(d18:1/20:0); SM(d18:1/22:0); SM(d18:1/22:1(13Z)); SM(d18:1/23:0); SM(d18:1/24:1(15Z)); N-Glycoloylganglioside GM2; N-Glycoloylganglioside GM1; Ganglioside GM3 (d18:1/12:0); Ganglioside GM3 (d18:1/9Z-18:1); Ganglioside GM3 (d18:1/16:0); Ganglioside GM3 (d18:1/18:0); Ganglioside GM3 (d18:1/20:0); Ganglioside GM3 (d18:1/22:0); Ganglioside GM3 (d18:1/24:1(15Z)); Ganglioside GM3 (d18:1/26:1(17Z))); Ganglioside GM3 (d18:1/26:0); Ganglioside GM3 (d18:1/24:0); Ganglioside GM3 (d18:1/25:0); Ganglioside GM1 (18:1/12:0); Ganglioside GM1 (18:1/9Z-18:1); Ganglioside GM1 (18:1/16:0); Ganglioside GM1 (18:1/18:0); Ganglioside GM1 (18:1/20:0); Ganglioside GM1 (18:1/22:0); Ganglioside GM1 (d18:1/24:1(15Z)); Ganglioside GM1 (d18:1/26:1(17Z))); Ganglioside GM1 (d18:1/26:0); Ganglioside GM1 (d18:1/24:0); Ganglioside GM1 (d18:1/25:0); Ganglioside GM2 (d18:1/12:0); Ganglioside GM2 (d18:1/9Z-18:1); Ganglioside GM2 (d18:1/16:0); Ganglioside GM2 (d18:1/18:0); Ganglioside GM2 (d18:1/20:0); Ganglioside GM2 (d18:1/22:0); Ganglioside GM2 (d18:1/24:1(15Z)); Ganglioside GM2 (d18:1/26:1(17Z)); Ganglioside GM2 (d18:1/26:0); Ganglioside GM2 (d18:1/24:0); Ganglioside GM2 (d18:1/25:0); Ganglioside GM1 (d18:0/12:0); Ganglioside GM1 (d18:0/14:0); Ganglioside GM1 (d18:0/16:0); Ganglioside GM1 (d18:0/18:0); Ganglioside GM1 (d18:0/18:1(11Z)); Ganglioside GM1 (d18:0/18:1(9Z)); Ganglioside GM1 (d18:0/20:0); Ganglioside GM1 (d18:0/22:0); Ganglioside GM1 (d18:0/22:1(13Z)); Ganglioside GM1 (d18:0/23:0); Ganglioside GM1 (d18:0/24:0); Ganglioside GM1 (d18:0/24:1(15Z)); Ganglioside GM1 (d18:0/25:0); Ganglioside GM1 (d18:0/26:0); Ganglioside GM1 (d18:0/26:1(17Z)); Ganglioside GM1 (d18:1/14:0); Ganglioside GM1 (d18:1/18:1(11Z)); Ganglioside GM1 (d18:1/22:1(13Z)); Ganglioside GM1 (d18:1/23:0); Ganglioside GM2 (d18:0/12:0); Ganglioside GM2 (d18:0/14:0); Ganglioside GM2 (d18:0/16:0); Ganglioside GM2 (d18:0/18:0); Ganglioside GM2 (d18:0/18:1(11Z)); Ganglioside GM2 (d18:0/18:1(9Z)); Ganglioside GM2 (d18:0/20:0); Ganglioside GM2 (d18:0/22:0); Ganglioside GM2 (d18:0/22:1(13Z)); Ganglioside GM2 (d18:0/23:0); Ganglioside GM2 (d18:0/24:0); Ganglioside GM2 (d18:0/24:1(15Z)); Ganglioside GM2 (d18:0/25:0); Ganglioside GM2 (d18:0/26:0); Ganglioside GM2 (d18:0/26:1(17Z)); Ganglioside GM2 (d18:1/14:0); Ganglioside GM2 (d18:1/18:1(11Z)); Ganglioside GM2 (d18:1/22:1(13Z)); Ganglioside GM2 (d18:1/23:0); Ganglioside GM3 (d18:0/12:0); Ganglioside GM3 (d18:0/14:0); Ganglioside GM3 (d18:0/16:0); Ganglioside GM3 (d18:0/18:0); Ganglioside GM3 (d18:0/18:1(11Z)); Ganglioside GM3 (d18:0/18:1(9Z)); Ganglioside GM3 (d18:0/20:0); Ganglioside GM3 (d18:0/22:0); Ganglioside GM3 (d18:0/22:1(13Z)); Ganglioside GM3 (d18:0/23:0); Ganglioside GM3 (d18:0/24:0); Ganglioside GM3 (d18:0/24:1(15Z)); Ganglioside GM3 (d18:0/25:0); Ganglioside GM3 (d18:0/26:0); Ganglioside GM3 (d18:0/26:1(17Z)); Ganglioside GM3 (d18:1/14:0); Ganglioside GM3 (d18:1/18:1(11Z)); Ganglioside GM3 (d18:1/22:1(13Z)); Ganglioside GM3 (d18:1/23:0); Ganglioside GT1b (d18:0/12:0); Ganglioside GT1b (d18:0/14:0); Ganglioside GT1b (d18:0/16:0); Ganglioside GT1b (d18:0/18:0); Ganglioside GT1b (d18:0/18:1(11Z)); Ganglioside GT1b (d18:0/18:1(9Z)); Ganglioside GT1b (d18:0/20:0); Ganglioside GT1b (d18:0/22:0); Ganglioside GT1b (d18:0/22:1(13Z)); Ganglioside GT1b (d18:0/23:0); Ganglioside GT1b (d18:0/24:0); Ganglioside GT1b (d18:0/24:1(15Z)); Ganglioside GT1b (d18:0/25:0); Ganglioside GT1b (d18:0/26:0); Ganglioside GT1b (d18:0/26:1(17Z)); Ganglioside GT1b (d18:1/12:0); Ganglioside GT1b (d18:1/14:0); Ganglioside GT1b (d18:1/16:0); Ganglioside GT1b (d18:1/18:0); Ganglioside GT1b (d18:1/18:1(11Z)); Ganglioside GT1b (d18:1/18:1(9Z)); Ganglioside GT1b (d18:1/20:0); Ganglioside GT1b (d18:1/22:0); Ganglioside GT1b (d18:1/22:1(13Z)); Ganglioside GT1b (d18:1/23:0); Ganglioside GT1b (d18:1/24:0); Ganglioside GT1b (d18:1/24:1(15Z)); Ganglioside GT1b (d18:1/25:0); Ganglioside GT1b (d18:1/26:0); Ganglioside GT1b (d18:1/26:1(17Z)); Ganglioside GT1c (d18:0/12:0); Ganglioside GT1c (d18:0/14:0); Ganglioside GT1c (d18:0/16:0); Ganglioside GT1c (d18:0/18:0); Ganglioside GT1c (d18:0/18:1(11Z)); Ganglioside GT1c (d18:0/18:1(9Z)); Ganglioside GT1c (d18:0/20:0); Ganglioside GT1c (d18:0/22:0); Ganglioside GT1c (d18:0/22:1(13Z)); Ganglioside GT1c (d18:0/23:0); Ganglioside GT1c (d18:0/24:0); Ganglioside GT1c (d18:0/24:1(15Z)); Ganglioside GT1c (d18:0/25:0); Ganglioside GT1c (d18:0/26:0); Ganglioside GT1c (d18:0/26:1(17Z)); Ganglioside GT1c (d18:1/12:0); Ganglioside GT1c (d18:1/14:0); Ganglioside GT1c (d18:1/16:0); Ganglioside GT1c (d18:1/18:0); Ganglioside GT1c (d18:1/18:1(11Z)); Ganglioside GT1c (d18:1/18:1(9Z)); Ganglioside GT1c (d18:1/20:0); Ganglioside GT1c (d18:1/22:0); Ganglioside GT1c (d18:1/22:1(13Z)); Ganglioside GT1c (d18:1/23:0); Ganglioside GT1c (d18:1/24:0); Ganglioside GT1c (d18:1/24:1(15Z)); Ganglioside GT1c (d18:1/25:0); Ganglioside GT1c (d18:1/26:0); Ganglioside GT1c (d18:1/26:1(17Z)); Ganglioside GT2 (d18:0/12:0); Ganglioside GT2 (d18:0/14:0); Ganglioside GT2 (d18:0/16:0); Ganglioside GT2 (d18:0/18:0); Ganglioside GT2 (d18:0/18:1(11Z)); Ganglioside GT2 (d18:0/18:1(9Z)); Ganglioside GT2 (d18:0/20:0); Ganglioside GT2 (d18:0/22:0); Ganglioside GT2 (d18:0/22:1(13Z)); Ganglioside GT2 (d18:0/23:0); Ganglioside GT2 (d18:0/24:0); Ganglioside GT2 (d18:0/24:1(15Z)); Ganglioside GT2 (d18:0/25:0); Ganglioside GT2 (d18:0/26:0); Ganglioside GT2 (d18:0/26:1(17Z)); Ganglioside GT2 (d18:1/12:0); Ganglioside GT2 (d18:1/14:0); Ganglioside GT2 (d18:1/16:0); Ganglioside GT2 (d18:1/18:0); Ganglioside GT2 (d18:1/18:1(11Z)); Ganglioside GT2 (d18:1/18:1(9Z)); Ganglioside GT2 (d18:1/20:0); Ganglioside GT2 (d18:1/22:0); Ganglioside GT2 (d18:1/22:1(13Z)); Ganglioside GT2 (d18:1/23:0); Ganglioside GT2 (d18:1/24:0); Ganglioside GT2 (d18:1/24:1(15Z)); Ganglioside GT2 (d18:1/25:0); Ganglioside GT2 (d18:1/26:0); Ganglioside GT2 (d18:1/26:1(17Z)); Ganglioside GT3 (d18:0/12:0); Ganglioside GT3 (d18:0/14:0); Ganglioside GT3 (d18:0/16:0); Ganglioside GT3 (d18:0/18:0); Ganglioside GT3 (d18:0/18:1(11Z)); Ganglioside GT3 (d18:0/18:1(9Z)); Ganglioside GT3 (d18:0/20:0); Ganglioside GT3 (d18:0/22:0); Ganglioside GT3 (d18:0/22:1(13Z)); Ganglioside GT3 (d18:0/23:0); Ganglioside GT3 (d18:0/24:0); Ganglioside GT3 (d18:0/24:1(15Z)); Ganglioside GT3 (d18:0/25:0); Ganglioside GT3 (d18:0/26:0); Ganglioside GT3 (d18:0/26:1(17Z)); Ganglioside GT3 (d18:1/12:0); Ganglioside GT3 (d18:1/14:0); Ganglioside GT3 (d18:1/16:0); Ganglioside GT3 (d18:1/18:0); Ganglioside GT3 (d18:1/18:1(11Z)); Ganglioside GT3 (d18:1/18:1(9Z)); Ganglioside GT3 (d18:1/20:0); Ganglioside GT3 (d18:1/22:0); Ganglioside GT3 (d18:1/22:1(13Z)); Ganglioside GT3 (d18:1/23:0); Ganglioside GT3 (d18:1/24:0); Ganglioside GT3 (d18:1/24:1(15Z)); Ganglioside GT3 (d18:1/25:0); Ganglioside GT3 (d18:1/26:0); Ganglioside GT3 (d18:1/26:1(17Z)); Ganglioside GD3 (d18:1/12:0); Ganglioside GD3 (d18:1/9Z-18:1); Ganglioside GD3 (d18:1/16:0); Ganglioside GD3 (d18:1/18:0); Ganglioside GD3 (d18:1/20:0); Ganglioside GD3 (d18:1/22:0); Ganglioside GD3 (d18:1/24:1(15Z)); Ganglioside GD3 (d18:1/26:1(17Z)); Ganglioside GD3 (d18:1/26:0); Ganglioside GD3 (d18:1/24:0); Ganglioside GD3 (d18:1/25:0); Ganglioside GD2 (d18:1/12:0); Ganglioside GD2 (d18:1/9Z-18:1); Ganglioside GD2 (d18:1/16:0); Ganglioside GD2 (d18:1/18:0); Ganglioside GD2 (d18:1/20:0); Ganglioside GD2 (d18:1/22:0); Ganglioside GD2 (d18:1/24:1(15Z)); Ganglioside GD2 (d18:1/26:1(15Z)); Ganglioside GD2 (d18:1/26:0); Ganglioside GD2 (d18:1/24:0); Ganglioside GD2 (d18:1/25:0); Ganglioside GD1a (d18:0/12:0); Ganglioside GD1a (d18:0/14:0); Ganglioside GD1a (d18:0/16:0); Ganglioside GD1a (d18:0/18:0); Ganglioside GD1a (d18:0/18:1(11Z)); Ganglioside GD1a (d18:0/18:1(9Z)); Ganglioside GD1a (d18:0/20:0); Ganglioside GD1a (d18:0/22:0); Ganglioside GD1a (d18:0/22:1(13Z)); Ganglioside GD1a (d18:0/23:0); Ganglioside GD1a (d18:0/24:0); Ganglioside GD1a (d18:0/24:1(15Z)); Ganglioside GD1a (d18:0/25:0); Ganglioside GD1a (d18:0/26:0); Ganglioside GD1a (d18:0/26:1(17Z)); Ganglioside GD1a (d18:1/12:0); Ganglioside GD1a (d18:1/14:0); Ganglioside GD1a (d18:1/16:0); Ganglioside GD1a (d18:1/18:0); Ganglioside GD1a (d18:1/18:1(11Z)); Ganglioside GD1a (d18:1/18:1(9Z)); Ganglioside GD1a (d18:1/20:0); Ganglioside GD1a (d18:1/22:0); Ganglioside GD1a (d18:1/22:1(13Z)); Ganglioside GD1a (d18:1/23:0); Ganglioside GD1a (d18:1/24:0); Ganglioside GD1a (d18:1/24:1(15Z)); Ganglioside GD1a (d18:1/25:0); Ganglioside GD1a (d18:1/26:0); Ganglioside GD1a (d18:1/26:1(17Z)); Ganglioside GD1b (d18:0/12:0); Ganglioside GD1b (d18:0/14:0); Ganglioside GD1b (d18:0/16:0); Ganglioside GD1b (d18:0/18:0); Ganglioside GD1b (d18:0/18:1(11Z)); Ganglioside GD1b (d18:0/18:1(9Z)); Ganglioside GD1b (d18:0/20:0); Ganglioside GD1b (d18:0/22:0); Ganglioside GD1b (d18:0/22:1(13Z)); Ganglioside GD1b (d18:0/23:0); Ganglioside GD1b (d18:0/24:0); Ganglioside GD1b (d18:0/24:1(15Z)); Ganglioside GD1b (d18:0/25:0); Ganglioside GD1b (d18:0/26:0); Ganglioside GD1b (d18:0/26:1(17Z)); Ganglioside GD1b (d18:1/12:0); Ganglioside GD1b (d18:1/14:0); Ganglioside GD1b (d18:1/16:0); Ganglioside GD1b (d18:1/18:0); Ganglioside GD1b (d18:1/18:1(11Z)); Ganglioside GD1b (d18:1/18:1(9Z)); Ganglioside GD1b (d18:1/20:0); Ganglioside GD1b (d18:1/22:0); Ganglioside GD1b (d18:1/22:1(13Z)); Ganglioside GD1b (d18:1/23:0); Ganglioside GD1b (d18:1/24:0); Ganglioside GD1b (d18:1/24:1(15Z)); Ganglioside GD1b (d18:1/25:0); Ganglioside GD1b (d18:1/26:0); Ganglioside GD1b (d18:1/26:1(17Z)); Ganglioside GD2 (d18:0/12:0); Ganglioside GD2 (d18:0/14:0); Ganglioside GD2 (d18:0/16:0); Ganglioside GD2 (d18:0/18:0); Ganglioside GD2 (d18:0/18:1(11Z)); Ganglioside GD2 (d18:0/18:1(9Z)); Ganglioside GD2 (d18:0/20:0); Ganglioside GD2 (d18:0/22:0); Ganglioside GD2 (d18:0/22:1(13Z)); Ganglioside GD2 (d18:0/23:0); Ganglioside GD2 (d18:0/24:0); Ganglioside GD2 (d18:0/24:1(15Z)); Ganglioside GD2 (d18:0/25:0); Ganglioside GD2 (d18:0/26:0); Ganglioside GD2 (d18:0/26:1(17Z)); Ganglioside GD2 (d18:1/14:0); Ganglioside GD2 (d18:1/18:1(11Z)); Ganglioside GD2 (d18:1/22:1(13Z)); Ganglioside GD2 (d18:1/23:0); Ganglioside GD3 (d18:0/12:0); Ganglioside GD3 (d18:0/14:0); Ganglioside GD3 (d18:0/16:0); Ganglioside GD3 (d18:0/18:0); Ganglioside GD3 (d18:0/18:1(11Z)); Ganglioside GD3 (d18:0/18:1(9Z)); Ganglioside GD3 (d18:0/20:0); Ganglioside GD3 (d18:0/22:0); Ganglioside GD3 (d18:0/22:1(13Z)); Ganglioside GD3 (d18:0/23:0); Ganglioside GD3 (d18:0/24:0); Ganglioside GD3 (d18:0/24:1(15Z)); Ganglioside GD3 (d18:0/25:0); Ganglioside GD3 (d18:0/26:0); Ganglioside GD3 (d18:0/26:1(17Z)); Ganglioside GD3 (d18:1/14:0); Ganglioside GD3 (d18:1/18:1(11Z)); Ganglioside GD3 (d18:1/22:1(13Z)); Ganglioside GD3 (d18:1/23:0); Ganglioside GQ1c (d18:0/12:0); Ganglioside GQ1c (d18:0/14:0); Ganglioside GQ1c (d18:0/16:0); Ganglioside GQ1c (d18:0/18:0); Ganglioside GQ1c (d18:0/18:1(11Z)); Ganglioside GQ1c (d18:0/18:1(9Z)); Ganglioside GQ1c (d18:0/20:0); Ganglioside GQ1c (d18:0/22:0); Ganglioside GQ1c (d18:0/22:1(13Z)); Ganglioside GQ1c (d18:0/23:0); Ganglioside GQ1c (d18:0/24:0); Ganglioside GQ1c (d18:0/24:1(15Z)); Ganglioside GQ1c (d18:0/25:0); Ganglioside GQ1c (d18:0/26:0); Ganglioside GQ1c (d18:0/26:1(17Z)); Ganglioside GQ1c (d18:1/12:0); Ganglioside GQ1c (d18:1/14:0); Ganglioside GQ1c (d18:1/16:0); Ganglioside GQ1c (d18:1/18:0); Ganglioside GQ1c (d18:1/18:1(11Z)); Ganglioside GQ1c (d18:1/18:1(9Z)); Ganglioside GQ1c (d18:1/20:0); Ganglioside GQ1c (d18:1/22:0); Ganglioside GQ1c (d18:1/22:1(13Z)); Ganglioside GQ1c (d18:1/23:0); Ganglioside GQ1c (d18:1/24:0); Ganglioside GQ1c (d18:1/24:1(15Z)); Ganglioside GQ1c (d18:1/25:0); Ganglioside GQ1c (d18:1/26:0); Ganglioside GQ1c (d18:1/26:1(17Z)); SM(d18:1/26:1(17Z)); SM(d18:0/14:1(9Z)(OH)); SM(d18:0/16:1(9Z)(OH)); SM(d18:0/16:1(9Z)); SM(d18:0/20:2(11Z,14Z)); SM(d18:0/22:1(13Z)(OH)); SM(d18:0/22:2(13Z,16Z)(OH)); SM(d18:0/22:3(10Z,13Z,16Z)); SM(d18:0/24:1(15Z)(OH))

Gene Ontology:
Component: cell part; macromolecular complex; protein complex; membrane; mhc class i protein complex; mhc protein complex
Process: antigen processing and presentation; immune response; immune system process

References:
PMID 14702039, PMID 16710414, PMID 10488738, PMID 3097645, PMID 2701945, PMID 2447586, PMID 2784820, PMID 3093894, PMID 11231314, PMID 16272286, PMID 18178838, PMID 12833155, PMID 15723809, PMID 11600221